Pyridoxal 5'-phosphate biosynthesis in Thermococcus gammatolerans (strain DSM 15229 / JCM 11827 / EJ3)

Class: Cofactor biosynthesis

Member: Pyridoxal 5'-phosphate synthase subunit PdxS, gene pdxS (TGAM_0629), UniProt C5A4G9, EC 4.3.3.6
  aldehydo-D-ribose 5-phosphate + D-glyceraldehyde 3-phosphate + L-glutamine = pyridoxal 5'-phosphate + L-glutamate + phosphate + 3 H2O + H(+) [RHEA:31507]
  Evidence for the pathway: by sequence model
Member: Pyridoxal 5'-phosphate synthase subunit PdxT, gene pdxT (TGAM_0630), UniProt C5A4H0, EC 4.3.3.6, 3.5.1.2
  aldehydo-D-ribose 5-phosphate + D-glyceraldehyde 3-phosphate + L-glutamine = pyridoxal 5'-phosphate + L-glutamate + phosphate + 3 H2O + H(+) [RHEA:31507]
  L-glutamine + H2O = L-glutamate + NH4(+) [RHEA:15889]
  Evidence for the pathway: by sequence model
